MIR548AB (Homo sapiens): relations recorded in Comparative Toxicogenomics Database

MIR548AB is affected by ochratoxin A [PMID 30428381].